Extracellular exchange in Thermotoga maritima MSB8
Subsystem of iLJ478, a genome-scale metabolic model of Thermotoga maritima MSB8. It holds 75 reactions.

Boundary reactions, extracellular space, leaves the system: Acetate; L-Alanine; Amylose (n=300 repeat units, alpha-1,4-glc); L-Arabinose; Cellulose (n=4 repeating units); Celluose (n=500 repeating units, beta-1,4 glc); Cellulose (n=6 repeating units); Cellobiose; CO2; Cytosine; Iron (Fe3+); D-Fructose; D-Galactose; Galactomannan(n=4 repeat units mannose, alpha-1,4 man); Galactomannan(n=6 repeat units mannose, alpha-1,4 man); Galactomannan (n=600 repeat units mannose, alpha-1,4 man); D-Glucose; Glucomannan (n=4 repeat units, glc beta-1,4 man); Glucomannan (n=6 repeat units, glc beta-1,4 man); Glucomannan (n=600 repeat units, glc beta-1,4 man); Beta-1,3/1,4-glucan (Barley, n=1500, Glc beta1->3,4 Glc); Beta-1,3/1,4-glucan (Barley, n=4, Glc beta1->3,4 Glc); Beta-1,3/1,4-glucan (Barley, n=6, Glc beta1->3,4 Glc); Glycerol; Glycerol 3-phosphate; Glycogen (n=1500 repeat units) (glc alpha 1,4/6 glc); Hydrogen; Hydrogen sulfide; L-Isoleucine; Myo-Inositol; L-Lactate; Lactose; L-Leucine; Laminarin (n=30 repeat units, beta -1,3 glc); Laminaribiose; Maltotriose; Maltotetraose; D-Mannose; Mannobiose (beta-1,4); Mannotriose (beta-1,4); Mannotetraose; Melibiose; Oxalate; Putrescine; Pullulan (n=1200 repeat units, alpha-1,4 and alph-1,6 bounds); Raffinose; D-Ribose; L-Rhamnose; Spermidine; Starch n=1200 repeat units (300 repeat units amylose, 900 repeat units amylopectin, corresponds to potatoe starch); Sucrose; L-Threonine; Trehalose; Uracil; L-Valine; Xanthine; Xanthosine; D-Xylose; Xylotriose; Xylan (12 backbone units, 3 glcur side chain); Xylan (4 backbone units, 1 glcur side chain); Xylan (8 backbone units, 2 glcur side chain); Xylobiose.
Boundary reactions, extracellular space, both ways: Fe2+; H+; H2O; Bicarbonate; Potassium; Maltose; Magnesium; Sodium; Ammonium; Phosphate; Sulfur; Zinc.